Relations of Homo sapiens TRIM29 in PhosphoSitePlus, through Pathway Commons

TRIM29 has its phosphorylation controlled by MAPKAPK2 [PMID 23312004, 24469230, 24719451, 26381412].